Contribution of the Nrf2 Pathway on Oxidative Damage and Mitochondrial Failure in Parkinson and Alzheimer’s Disease
Contribution of the Nrf2 Pathway on Oxidative Damage and Mitochondrial Failure in Parkinson and Alzheimer’s Disease. Francisca Villavicencio Tejo, et al. Antioxidants (Basel). 2021 Jul;10(7):1069. PMC8301100, F1

Regulation of the Nrf2 pathway in neuronal cells. (A) Negative regulation of Nrf2. Under basal conditions, Nrf2 expression is maintained at low levels through the proteasome activity. Nrf2 is sequestered by Keap1 in the cytosol leading to ubiquitination through the formation of the Keap1–Cul3-Rbx1 complex, which induces the Nrf2 proteasomal degradation. (B) Negative regulation of Nrf2 by GSK-3β: Nrf2 can also be conducted to degradation by GSK-3β. GSK-3 phosphorylates Nrf2 to create a recognition motif for the E3 ligase adapter β-TrCP. GSK-3/β-TrCP leads to Keap1-independent ubiquitin-proteasome degradation of Nrf2. (C) Positive regulation of Nrf2: in the presence of high ROS levels, Nrf2 is released from Keap1 binding and is translocated to the nucleus and binds to ARE gene sequences, which allows for the activation of antioxidant genes such as HO-1 and NQO1. (D) Mitochondrial homeostasis: PINK1 expression is positively regulated by Nrf2 and promotes mitochondrial homeostasis through several mechanisms such as the removal of damaged mitochondria.

Text mining of the figure suggests these Homo sapiens genes: GSK3B, CUL3, RBX1, KEAP1, CUL1, PINK1, NQO1
Text mining of the figure suggests these Mus musculus genes: Gsk3b, Cul3, Rbx1, Keap1, Cul1, Pink1, 106821731, Nqo1
